Candidate Homo sapiens genes, from OCR of the figure and alias matching: GTF2H1, SQSTM1, KHDRBS1, NUP62, DCTN4, RPS6KB1, MTOR

Caption: Proposed mechanism for the neuroprotective action of propofol in ischemic stroke. Propofol decreases α-synuclein aggregation to reduce the increased level of autophagy after stroke via activation of the mTOR/S6K1 signaling pathway.
Paper: Propofol Attenuates α-Synuclein Aggregation and Neuronal Damage in a Mouse Model of Ischemic Stroke. Yuzhu Wang, et al. Neurosci Bull. 2020 Mar;36(3):289-298. PMC7056784, F5
Pathway figure: Proposed mechanism for the neuroprotective action of propofol in ischemic stroke
